AIM4 (SGD:S000000398)
GO-CAM causal activity model. Organism: Saccharomyces cerevisiae S288C.

Annotated activities:
- AIM4 has no recorded biological process [no data found: GO_REF:0000015]
- AIM4 has no recorded molecular function [no data found: GO_REF:0000015]
Other statements:
- AIM4 (located in cytoplasm) [direct assay: PMID 10684247]